Dihydromorphine Action Pathway (SMP0000689, PW000666)

Organism: Homo sapiens
Category: Drug Action

Summary:
Dihydromorphine (also known as Paramorfan or Paramorphan) is analgesic that can bind to mu-type opioid receptor to activate associated G-protein in the sensory neurons of central nervous system (CNS), which will reduce the level of intracellular cAMP by inhibiting adenylate cyclase. The binding of dihydromorphine acetate will eventually lead to reduced pain because of decreased nerve conduction and release of neurotransmitter. Hyperpolarization of neuron is caused by inactivation of calcium channels and activation of potassium channels via facilitated by G-protein.

Steps:
1. Transport: Potassium [Cytoplasm] => Potassium [Extracellular Space]; transporter: Nicotinic Acetylcholine Receptor (CHRNB2, CHRNA4), Voltage Gated Potassium Channel (KCND2, KCNIP2)
2. Transport: Sodium [Extracellular Space] => Sodium [Cytoplasm]; transporter: Sodium channel (SCN10A, SCN1B), Nicotinic Acetylcholine Receptor (CHRNB2, CHRNA4)
3. Transport: Calcium [Extracellular Space] => Calcium [Cytoplasm]; transporter: L type Calcium channel (CACNA2D2, CACNB1, CACNA1A), Nicotinic Acetylcholine Receptor (CHRNB2, CHRNA4), Glutamate receptor ionotropic (GRIN3A, GRIN2A, GRIN1)
4. Transport: Norepinephrine => Norepinephrine [Extracellular Space]
5. Transport: Sodium [Extracellular Space] + Norepinephrine [Extracellular Space] => Norepinephrine + Sodium; transporter: Sodium-dependent noradrenaline transporter (SLC6A2)
6. Transport: Serotonin => Serotonin [Extracellular Space]
7. Transport: Sodium [Extracellular Space] + Serotonin [Extracellular Space] => Serotonin + Sodium; transporter: Sodium-dependent serotonin transporter (SLC6A4)
8. Transport: Sodium [Extracellular Space] + Dopamine [Extracellular Space] => Dopamine + Sodium; transporter: Sodium-dependent dopamine transporter (SLC6A3)
9. Transport: Dopamine => Dopamine [Extracellular Space]
10. Adenosine triphosphate [Neuron, Cytoplasm] + Water [Neuron, Cytoplasm] + 3 Sodium [Neuron, Cytoplasm] + 2 Potassium [Neuron, Extracellular Space] => Adenosine diphosphate [Neuron, Cytoplasm] + Phosphate [Neuron, Cytoplasm] + 3 Sodium [Neuron, Extracellular Space] + 2 Potassium [Neuron, Cytoplasm]; catalysed by Sodium/potassium ATPase (ATP1A3, ATP1A2, FXYD2, ATP1B3, ATP1A4, ATP1B2, ATP1B1, ATP1A1) in Cell Membrane; EC 3.6.3.9
11. Pro-opiomelanocortin (POMC) => Beta-endorphin (POMC); catalysed by Neuroendocrine convertase 2 (PCSK2); EC 3.4.21.94
12. Transport: Beta-endorphin (POMC) => Beta-endorphin (POMC) [Extracellular Space]

Regulation:
Activation (+): Norepinephrine activation of Alpha-1A adrenergic receptor; Alpha-1A adrenergic receptor (ADRA1A) [Cell Membrane]; Norepinephrine [Extracellular Space]
Activation (+): Dopamine activation of dopamine receptor; Dopamine [Extracellular Space]; D(1A) dopamine receptor (DRD1) [Cell Membrane]
Activation (+): Dihydromorphine activation of Mu-type opioid receptor; Mu-type opioid receptor (OPRM1); Dihydromorphine
Activation (+): Beta-Endorphin activation of Mu-Type Receptor; Beta-endorphin (POMC) [Extracellular Space]; Mu-type opioid receptor (OPRM1) [Cell Membrane]
Activation (+): Serotonin activate of 5-hydroxytryptamine receptor 1A; 5-hydroxytryptamine receptor 1A (HTR1A) [Cell Membrane]; Serotonin [Extracellular Space]

Linked pathways:
Dihydromorphine activation of Mu-type opioid receptor; Beta-Endorphin activation of Mu-Type Receptor; Serotonin activate of 5-hydroxytryptamine receptor 1A; Norepinephrine activation of Alpha-1A adrenergic receptor; Dopamine activation of dopamine receptor

Proteins:
Sodium/potassium-transporting ATPase subunit alpha-3 (ATP1A3, P13637); Alpha-1A adrenergic receptor (ADRA1A, P35348); Glutamate [NMDA] receptor subunit 3A (GRIN3A, Q8TCU5); Sodium channel subunit beta-1 (SCN1B, Q07699); ATPase, (Na+)/K+ transporting, beta 4 polypeptide (B7ZKV8); Beta-endorphin (POMC, P01203); Sodium channel protein type 10 subunit alpha (SCN10A, Q9Y5Y9); Sodium/potassium-transporting ATPase subunit gamma (FXYD2, P54710); Sodium/potassium-transporting ATPase subunit beta-3 (ATP1B3, P54709); Sodium-dependent noradrenaline transporter (SLC6A2, P23975); Neuroendocrine convertase 2 (PCSK2, P16519); Neuronal acetylcholine receptor subunit alpha-4 (CHRNA4, P43681); Pro-opiomelanocortin (POMC, P01189); D(1A) dopamine receptor (DRD1, P21728); Neuronal acetylcholine receptor subunit beta-2 (CHRNB2, P17787); Sodium-dependent serotonin transporter (SLC6A4, P31645); Sodium/potassium-transporting ATPase subunit beta-1 (ATP1B1, P05026); Sodium/potassium-transporting ATPase subunit beta-2 (ATP1B2, P14415); Sodium/potassium-transporting ATPase subunit alpha-4 (ATP1A4, Q13733); Sodium/potassium-transporting ATPase subunit alpha-1 (ATP1A1, P05023); Voltage-dependent calcium channel subunit alpha-2/delta-2 (CACNA2D2, Q9NY47); Sodium-dependent dopamine transporter (SLC6A3, Q01959); Voltage-dependent P/Q-type calcium channel subunit alpha-1A (CACNA1A, O00555); Mu-type opioid receptor (OPRM1, P35372); Glutamate [NMDA] receptor subunit zeta-1 (GRIN1, Q05586); 5-hydroxytryptamine receptor 1A (HTR1A, P08908); Voltage-dependent L-type calcium channel subunit beta-1 (CACNB1, Q02641); Kv channel-interacting protein 2 (KCNIP2, Q9NS61); Glutamate [NMDA] receptor subunit epsilon-1 (GRIN2A, Q12879); Potassium voltage-gated channel subfamily D member 2 (KCND2, Q9NZV8); Sodium/potassium-transporting ATPase subunit alpha-2 (ATP1A2, P50993)

Metabolites:
Adenosine diphosphate; Adenosine triphosphate; Calcium; Dihydromorphine; Dopamine; Norepinephrine; Phosphate; Potassium; Serotonin; Sodium; Water

References:
PMID 2841104, PMID 7905839, PMID 7957926, PMID 7891175, PMID 11176968, PMID 10049321, PMID 8898206, PMID 1385409, PMID 1309651, PMID 7916667, PMID 9880589, PMID 10766861, PMID 10762351, PMID 9839820, PMID 16641997, PMID 21248752, PMID 7851891, PMID 19710